Organism: Homo sapiens
Assembly: Heterotrimer

Components:
IL7 processed chain (Interleukin-7, UniProt P13232-PRO_0000015623), 1 copy
IL7R (Interleukin-7 receptor subunit alpha, UniProt P16871-1), 1 copy
IL2RG (Cytokine receptor common subunit gamma, UniProt P31785), 1 copy

Disease: T-B+ severe combined immunodeficiency due to IL7R deficiency [MONDO:0015701]: A severe combined immunodeficiency that results from defective IL7R expression causes T-B+NK+ SCID. Loss of IL7R function leads to the loss of an antiapoptotic signal, resulting in a loss of T-cell selection in thymus. Loss-of-function (LOF) mutations of IL7R results in T-B+ severe combined immunodeficiency [SCID] but, unlike the case with gamma chain mutations, there is normal NK-cell development.; Gain-of-function (GOF) mutations of the IL7R chain results in constitutive JAK1 signalling and cell transformation, resulting in T-cell acute lymphoblastic leukemia [EFO:0000209].; Causative of B-cell childhood acute lymphoblastic leukemia [B-ALL, MONDO:0000872). Type 2 mutations are exclusive to B-ALL, and affect exon 5 with a to Ser185Cys substitution.; The C allele of a single-nucleotide polymorphism SNP in exon 6 of IL7R (rs6897932) is associated with an increased susceptibility to multiple sclerosis [MONDO:0005301]. It is often coinherited with increased risk alleles identified in primary biliary cirrhosis [MONDO:0005388] (rs860413 A allele), ulcerative colitis [MONDO:000510] (rs3194051 G allele), and sarcoidosis [MONDO:0019338] (rs10213865 A allele).
PDB structures: 3DI2, 3DI3
Evidence: biological system reconstruction evidence based on inference from background scientific knowledge used in manual assertion (ECO:0005547)
References: PMID 17259970, PMID 19141282, PMID 34925323, PMID 9843216, PMID 23610432, PMID 31745336, PMID 33728276, PMID 36142322

Complex: Interleukin-7 mIL7R-IL2RG receptor-ligand signalling complex
Complex Portal accession: CPX-9102
Also called: IL7-IL7RA-gammaC complex; IL7-IL7RA-IL-2RG complex; IL7-CD127-CD132 complex; IL7-receptor complex

Transmembrane complex formed on the binding of extracellular interleukin-7 (IL7) to its high-affinity receptor, IL7R and the shared IL2RG. Ligand binding results in the assembly of the complete complex, inducing the transphosphorylation of JAK1/JAK3 molecules as well as phosphorylation of the cytoplasmic tails of the receptors. STAT5 (P42229) monomers then bind to the phosphorylated site of the receptor and are phosphorylated by JAK1, while PIK3R associated with survival signalling, interacts with JAK3. Phosphorylated STATs dissociates from the receptors, dimerize and translocate into the nucleus where they induce the transcription of target genes. IL7 is a key regulator of immune homeostasis, critical for B cell development, and IL7 signalling is essential for the proliferation and survival of memory and naive T cells, as well as T cell development in the thymus. A potent immunomodulator of tumours, it has both the ability to eradicate tumours but also exert strong pro-tumour effects. There are two major isoforms of IL7R, the membrane-bound IL7R (mIL7R, P16871-1) and an alternatively spliced soluble IL7R (sIL7R, P16871-4) lacking the transmembrane region encoding exon 6 (CPX-493). Competition between mIL7R and sIL7R, which binds IL7 with greater affinity, diminishes STAT5 phosphorylation and therefore excessive signalling but increases overall bioavailability of the limited resource IL7. IL7 signalling contributes to autoimmunity and has been implicated as a cofactor in multiple sclerosis, autoimmune-related colitis, diabetes and lupus. IL7R associated insertion/deletion mutations have been linked to Philadelphia chromosome-like acute lymphoblastic leukemia (Ph-like ALL), a high-risk sub-type of B-ALL, as well as T-ALL.

Properties: IL7R lacks intrinsic kinase activity but instead provides docking sites for signalling molecules. The conserved Box1 motif in the membrane proximal region of IL7R mediates the recruitment of JAK1.

Gene Ontology: protein tyrosine kinase activity (GO:0004713); interleukin-7 receptor activity (GO:0004917); interleukin-7 receptor complex (GO:1905540); JAK-STAT cascade (GO:0007259); interleukin-7-mediated signaling pathway (GO:0038111); positive regulation of T cell differentiation (GO:0045582); negative regulation of apoptotic process (GO:0043066); leukocyte homeostasis (GO:0001776)